Stat1 (MGI:MGI:103063)
GO-CAM causal activity model. Organism: Mus musculus.

Annotated activities:
- Stat1 has DNA-binding transcription factor activity [mutant phenotype: PMID 15485925]
- Stat1 acts causally upstream of or within response to exogenous dsRNA (occurs in macrophage) [direct assay: PMID 12872135]
- Stat1 acts causally upstream of or within negative regulation of macrophage fusion [mutant phenotype: PMID 22865856]
- Stat1 acts causally upstream of or within cytokine-mediated signaling pathway (occurs in macrophage) [direct assay: PMID 12872135]
- Stat1 acts causally upstream of or within lipopolysaccharide-mediated signaling pathway (occurs in macrophage) [direct assay: PMID 12872135]
- Stat1 acts causally upstream of or within obsolete cellular response to organic cyclic compound [sequence orthology: PMID 19414010]
- Stat1 acts causally upstream of or within DNA-templated transcription [mutant phenotype: PMID 15485925]
- Stat1 acts causally upstream of or within cellular response to cytokine stimulus [sequence orthology: PMID 19414010]
- Stat1 acts causally upstream of or within cellular response to lipopolysaccharide [mutant phenotype: PMID 21606371]
- Stat1 acts causally upstream of or within response to lipopolysaccharide (occurs in macrophage) [direct assay: PMID 12872135]
- Stat1 acts causally upstream of or within response to bacterium [direct assay: PMID 15661922]
Other statements:
- Stat1 (located in cytoplasm (part of macrophage)) [direct assay: PMID 15661922]
- Stat1 (located in cytoplasm) [direct assay: PMID 14522949]
- Stat1 (located in nucleus) [direct assay: PMID 12957148]